# Parainfluenza infection
KEGG disease H00400
Category: Viral infectious disease

Human parainfluenza viruses (HPIV) are single-stranded RNA viruses belonging to the paramyxovirus family. They are the second most common causes of pediatric lower respiratory tract disease leading to hospitalization after respiratory syncytial virus. It can cause repeated infections throughout life, causing flu-like illness.

Pathogens:
- Human parainfluenza virus 1
- Human parainfluenza virus 2
- Human parainfluenza virus 3
- Human parainfluenza virus 4

Classification:
- Human diseases in ICD-11 classification > 12 Diseases of the respiratory system > Lung infections > CA40  Pneumonia
- Human diseases in ICD-11 classification > 12 Diseases of the respiratory system > Lung infections > CA42  Acute bronchitis
- Genome-based classification of infectious diseases > Viral infections > Infections caused by -ssRNA viruses

Cross-references:
- ICD-11: CA40.12 CA42.3
- MeSH: D018184

References:
- Schmidt AC et al. Progress in the development of human parainfluenza virus vaccines. Expert Rev Respir Med 5:515-26 (2011) doi:10.1586/ers.11.32
- Sato M and Wright PF. Current status of vaccines for parainfluenza virus infections. Pediatr Infect Dis J 27:S123-5 (2008) doi:10.1097/INF.0b013e318168b76f
